Ccr2: innate immunity interactions
Curated in InnateDB. Organism: Mus musculus.

Ccl2 interacts with Ccr2 (physical association). competition binding, kidney cell line, PMID 8662823
Ccl7 interacts with Ccr2 (physical association). competition binding, kidney cell line, PMID 8662823
Cebpa interacts with Ccr2 (physical association; Ccr2 dna). chromatin immunoprecipitation assay, T cell, T-lymphocyte cell line, PMID 18363963